# L-serine-O-sulfate ammonia-lyase (pyruvate-forming)
KEGG reaction R00532

## Equation
L-Serine O-sulfate + H2O <=> Pyruvate + Ammonia + Sulfate

## Compounds
  H2O (C00001, H2O)
  Ammonia (C00014, NH3)
  Pyruvate (C00022, C3H4O3)
  Sulfate (C00059, H2SO4)
  L-Serine O-sulfate (C02703, C3H7NO6S)

## Substrate-product pairs
  Pyruvate / L-Serine O-sulfate (RC00324)

## Enzymes
  serine-sulfate ammonia-lyase (EC 4.3.1.10)

## Cross-references
  RHEA: 15608
